Regulator: ABCE1
Type: protein
Organism: Homo sapiens
Identifier: P61221
Protein name: ATP-binding cassette sub-family E member 1

Targets:
1. ABCE1 destabilizes 80S_cytosolic_ribosome (complex) by binding. PMID 28368393
2. ABCE1 is a component of Pelota-HBS1L ribosome dissociation complex (complex). PMID 21448132